S-nitrosopenicillamine
Homo sapiens, Comparative Toxicogenomics Database, MeSH C024942

S-nitrosopenicillamine results in increased metabolism of protein:
- ABCC3 (PMID 15695394)
